Organism: Mus musculus
Source: CORUM 5.0

Subunits:
1. Nkx3-2
2. Smad1
3. Smad4

Complex: Nkx3.2-SMAD1-SMAD4 complex